Zymomonas mobilis ZM4 (BioModels BIOMD0000001088): Taurine and hypotaurine metabolism
Organism: Zymomonas mobilis
1 reaction.
The model assigns no subsystems; reactions are grouped by the KEGG pathway of their KEGG reaction, so a group may be only a fragment of its pathway.

1. glutamic dehydrogenase (R00243), EC 1.4.1.3
   H2O;Water + NAD+; NAD; Nicotinamide adenine dinucleotide; DPN; Diphosphopyridine nucleotide; Nadide; beta-NAD+ + L-Glutamate; L-Glutamic acid; L-Glutaminic acid; Glutamate ⇌ NADH; DPNH; Reduced nicotinamide adenine dinucleotide + Ammonia; NH3 + 2-Oxoglutarate; Oxoglutaric acid; 2-Ketoglutaric acid; alpha-Ketoglutaric acid + H+;Hydron  (cytoplasm)
   KEGG R00243; MetaNetX MNXR100085